SynGO synapse annotation of Sdc2
GO-CAM causal activity model. Organism: Rattus norvegicus.
Rationale: "Forced expression of syndecan-2 in young hippocampal neurons induces the morphological maturation of dendritic spines" (Fig. 6). "Cytoplasmic domain of syndecan-2, but not COOH-terminal PDZ binding motif, is required for the targeting of syndecan-2 to dendritic spines" (Fig. 7).. Experimental description: "Primary Cultures of Rat Hippocampal Neurons" (p. 576)
Gene products: Sdc2

Annotated activities:
1. activity of Sdc2 [PMID 9971750]
   part of: regulation of synapse maturation (occurs in glutamatergic synapse (part of hippocampal formation)) [PMID 9971750]